SynGO synapse annotation of Il1rap
Organism: Mus musculus
Type: Gene Ontology causal activity model
Rationale: Figure 4. Effects of IL-1RAcP isoforms on synapse formation. A, Effects of FLAG-IL-1RAcP and FLAG-IL-1RAcPb on the dendritic protrusions of cultured cortical neurons and the accumulation of Bassoon signals along dendrites. The figure shows the staining with ani-FLAG antibodiees of neurons trasnfected with FLAG-IL-1RAcP and FLAG-IL-1RAcPb cDNAs. Literal: "We then examined the effects of expression of IL-1RAcP and IL-1RAcPb in cultured cortical neurons on synapse formation. Transfection of cultured cortical neurons at DIV 12 with the expression vector for FLAG-IL-1RAcP increased punctate immunostaining signals for Bassoon but exerted little effect on dendritic protrusions (Fig. 4). On the other hand, transfection of FLAG-IL-1RAcPb stimulated both the accumulation of Bassoon signals along the dendrites and formation of dendritic protrusions (Fig. 4). These results suggest that both IL-1RAcP and IL-1RAcPb have the ability to induce presynaptic differentiation, while the spinogenic activity is specific for IL-1RAcPb." 28/01/2021 Dnyanada: The paper demonstrates localisation of FLAG-IL-1RAcP in dendritic protrusions, and does not provide any "synaptic resolution". It also shows that IL-1RAcP plays a role in synapse formation. Based on this, the term "synapse" was chosen.. Experimental description: Overexpressed 1RAcP is of mouse species: "The entire coding sequences of mouse IL-1RAcP, IL-1RAcPb, .
Gene products: Il1rap

Annotated activities:
1. activity of Il1rap [cell-based assay, confocal microscopy, over expression analysis: PMID 22357843]
   occurs in: synapse (part of glutamatergic synapse (part of neocortex)) [PMID 22357843]